Curated chemical-gene interactions, Comparative Toxicogenomics Database
Organism: Mus musculus

Effects on cell and tissue processes:
- [Dioctyl Sulfosuccinic Acid co-treated with the compound] results in increased positive regulation of fat cell differentiation, in 3T3-L1 Cells (PMID 27131391)
- the compound results in increased positive regulation of fat cell differentiation, in 3T3-L1 Cells (PMID 27131391)

Compound: sorbitan monooleate (MeSH C018665)
